5alpha-Ergosta-7,22-diene-3beta,5-diol
KEGG compound C04416

## Properties
* Formula: C28H46O2
* Exact mass: 414.3498
* Mol weight: 414.66

## Reactions
* 5alpha-Ergosta-7,22-diene-3beta,5-diol <=> Ergosterol + H2O (R03675, EC 4.2.1.62)

## Classification
* Lipids > ST  Sterol lipids > ST01 Sterols > ST0103 Ergosterols and C24-methyl derivatives
* Lipids > ST  Sterol lipids > ST03 Secosteroids > ST0301 Vitamin D2 and derivatives

## Cross-references
* PubChem: 7048
* LIPIDMAPS: LMST01031014
* NIKKAJI: J2.750.550C
